Pathway: L-arginine biosynthesis
Organism: Natronomonas pharaonis (strain ATCC 35678 / DSM 2160 / CIP 103997 / JCM 8858 / NBRC 14720 / NCIMB 2260 / Gabara) (Halobacterium pharaonis)

Class: Amino-acid biosynthesis

Member: Putative [LysW]-L-2-aminoadipate/[LysW]-L-glutamate phosphate reductase, gene lysY (NP_5260A), UniProt Q3IMD8, EC 1.2.1.103, 1.2.1.106
  [amino-group carrier protein]-C-terminal-N-(1-carboxy-5-oxopentan-1-yl)-L-glutamine + phosphate + NADP(+) = [amino-group carrier protein]-C-terminal-N-(1-carboxy-5-phosphooxy-5-oxopentan-1-yl)-L-glutamine + NADPH + H(+) [RHEA:41948]
  [amino-group carrier protein]-C-terminal-gamma-(L-glutamyl-5-semialdehyde)-L-glutamate + phosphate + NADP(+) = [amino-group carrier protein]-C-terminal-gamma-(5-phospho-L-glutamyl)-L-glutamate + NADPH + H(+) [RHEA:52668]
  Location: Cytoplasm
  Evidence for the pathway: by sequence model

Sub-pathway: L-arginine from L-ornithine and carbamoyl phosphate
Step 2 of 3: Argininosuccinate synthase, gene argG (NP_5252A), UniProt Q3IME2, EC 6.3.4.5
  L-citrulline + L-aspartate + ATP = 2-(N(omega)-L-arginino)succinate + AMP + diphosphate + H(+) [RHEA:10932]
  Location: Cytoplasm
  Evidence for the pathway: by sequence model
Step 3 of 3: Argininosuccinate lyase, gene argH (NP_5254A), UniProt Q3IME1, EC 4.3.2.1
  2-(N(omega)-L-arginino)succinate = fumarate + L-arginine [RHEA:24020]
  Location: Cytoplasm
  Evidence for the pathway: by sequence model
